Type: complex
Organism: Homo sapiens

Curated causal relations that act on it:
1. STX1A (Syntaxin-1A) down-regulates the activity of [this complex] by binding.
  Evidence (PMID 26240152; Mus musculus): Utilizing monocarboxylate-B(0)AT1/3 fusion constructs, we discovered that collectrin is also necessary for B(0)AT1 and B(0)AT3 catalytic function. Syntaxin 1A and syntaxin 3 inhibit the membrane expression of B(0)AT1 by competing with collectrin for access.
2. CLTRN (Collectrin) is a component of [this complex].
  Evidence (PMID 26240152; Mus musculus): The main apical membrane neutral amino acid transporters in mouse intestine and kidney, B0AT1 and B0AT3, require the ancillary protein collectrin or ACE2 for plasma membrane expression.
3. SLC6A19 (Sodium-dependent neutral amino acid transporter B(0)AT1) is a component of [this complex].
  Evidence (PMID 26240152; Mus musculus): The main apical membrane neutral amino acid transporters in mouse intestine and kidney, B0AT1 and B0AT3, require the ancillary protein collectrin or ACE2 for plasma membrane expression. Utilizing monocarboxylate-B(0)AT1/3 fusion constructs, we discovered that collectrin is also necessary for B(0)AT1 and B(0)AT3 catalytic function.

Regulated entity: B(0)AT1-Collectrin heteromeric amino acid transporter complex
Identifier: SIGNOR-C695
Members: SLC6A19, CLTRN